OGG1: innate immunity interactions
Curated in InnateDB. Organism: Homo sapiens.

OGG1 interacts with MIR125B2 (physical association; MIR125B2 dna). chromatin immunoprecipitation assay, epithelial cell, prostate cancer cell line, PMID 25728837
OGG1 interacts with MIR133B (physical association; MIR133B dna). chromatin immunoprecipitation assay, epithelial cell, prostate cancer cell line, PMID 25728837